Methylglyoxal Induces Inflammation, Metabolic Modulation and Oxidative Stress in Myoblast Cells
Methylglyoxal Induces Inflammation, Metabolic Modulation and Oxidative Stress in Myoblast Cells. Sota Todoriki, et al. Toxins (Basel). 2022 Apr;14(4):263. PMC9030564, F7

Schematic illustration of the effects of methylglyoxal (MG) in myoblast cells. MG induces metabolic flow change (such as switching to the glucose-citrate-fatty acid synthesis pathway) and mitochondrial damage, reactive oxygen species generation, interleukin-6 increase, and activation of the muscle atrophy pathway.
